Sivery2016 - A mammalian heat shock response model (BioModels MODEL2201210001)

Environmental stress, such as oxidative or heat stress, induces the activation of the heat shock response (HSR) and leads to an increase in the heat shock proteins (HSPs) level. These HSPs act as molecular chaperones to maintain cellular proteostasis. Controlled by highly intricate regulatory mechanisms, having stress-induced activation and feedback regulations with multiple partners, the HSR is still incompletely understood. In this context, we propose a minimal molecular model for the gene regulatory network of the HSR that reproduces quantitatively different heat shock experiments both on heat shock factor 1 (HSF1) and HSPs activities. This model, which is based on chemical kinetics laws, is kept with a low dimensionality without altering the biological interpretation of the model dynamics. This simplistic model highlights the titration of HSF1 by chaperones as the guiding line of the network. Moreover, by a steady states analysis of the network, three different temperature stress regimes appear: normal, acute, and chronic, where normal stress corresponds to pseudo thermal adaption. The protein triage that governs the fate of damaged proteins or the different stress regimes are consequences of the titration mechanism. The simplicity of the present model is of interest in order to study detailed modelling of cross regulation between the HSR and other major genetic networks like the cell cycle or the circadian clock. Sivéry, A., Courtade, E., Thommen, Q. (2016). A minimal titration model of the mammalian dynamical heat shock response. Physical biology, 13(6), 066008.
Publication: A minimal titration model of the mammalian dynamical heat shock response. | Aude Sivéry, Emmanuel Courtade, Quentin Thommen | Physical biology , 12/ 2016 , Volume 13 , Issue 6 , pages: 066008 , PubMed ID: 27926536

Format: SBML (L2V4)

Annotations: hasProperty (1 statement); Mathematical Modelling Ontology Ordinary differential equation model